A compound

Properties
Formula: C6H13N5O4
Exact mass: 219.0968
Mol weight: 219.20

Name of this compound: N(omega)-Nitro-L-arginine
KEGG compound C03417
Also called: N(G)-Nitro-L-arginine

Cross-references
PubChem: 6246
ChEBI: 27960
PDB-CCD: NRG[PDBj]
NIKKAJI: J4.446F
